Curated chemical-gene interactions, Comparative Toxicogenomics Database
Organism: Rattus norvegicus

The compound results in increased expression of mRNA:
- Il4 (PMID 9182889)

Interactions in context:
- [the compound results in increased abundance of Gold] which results in increased export of HEXB protein (PMID 21376117)

Effects on cell and tissue processes:
- [the compound results in increased abundance of Gold] which results in increased mast cell degranulation, in Basophils, Cell Line, Tumor (PMID 21376117)
- [[the compound results in increased abundance of Gold] which results in increased mast cell degranulation] which results in increased export of HEXB protein, in Basophils, Cell Line, Tumor (PMID 21376117)

Compound: gold chloride (MeSH C038016)
